Bloc1s6 mouse PMID:12485443
Organism: Mus musculus
Type: Gene Ontology causal activity model
Gene products: Bloc1s6

Activities:
1. activity of Bloc1s6 [mutant phenotype: PMID 12485443]
   occurs in: thoracic aorta [PMID 12485443]
   is causally upstream of or within endothelium development [mutant phenotype: PMID 12485443]
2. activity of Bloc1s6 [mutant phenotype: PMID 12485443]
   occurs in: aorta endothelium [PMID 12485443]
   is causally upstream of or within homeostasis of number of cells [mutant phenotype: PMID 12485443]
3. activity of Bloc1s6 [mutant phenotype: PMID 12485443]
   is causally upstream of or within response to xenobiotic stimulus [mutant phenotype: PMID 12485443]
4. activity of Bloc1s6 [mutant phenotype: PMID 12485443]
   is causally upstream of or within bradykinin biosynthetic process [mutant phenotype: PMID 12485443]
5. activity of Bloc1s6 [mutant phenotype: PMID 12485443]
   is causally upstream of or within ATP metabolic process [mutant phenotype: PMID 12485443]
6. activity of Bloc1s6 [mutant phenotype: PMID 12485443]
   is causally upstream of or within response to acetylcholine [mutant phenotype: PMID 12485443]
7. activity of Bloc1s6 [mutant phenotype: PMID 12485443]
   is causally upstream of or within vasodilation [mutant phenotype: PMID 12485443]
8. activity of Bloc1s6 [mutant phenotype: PMID 12485443]
   is causally upstream of or within intracellular nitric oxide homeostasis [mutant phenotype: PMID 12485443]